Pectate (cpd11686) in ModelSEED biochemistry

formula C18H23O19, charge -3, mass 543.0

Synonyms: (1,4-alpha-D-Galacturonide)n; (1,4-alpha-D-Galacturonide)n-1; (1,4-alpha-D-Galacturonosyl)n; (1,4-alpha-D-Galacturonosyl)n+1; (1,4-alpha-D-galacturonide)n; De-esterified pectin; Pectic acid; Poly(1,4-alpha-D-galacturonate)

KEGG C00470, G10506

Formed in:
- H2O [inside] + Pectin [inside] <=> Methanol [outside] + Pectate [outside] (rxn06158, EC 3.1.1.11)
- H2O + Pectin <=> Methanol + Pectate (rxn15321, EC 3.1.1.11)
- UDPgalacturonate <=> UDP + Pectate (rxn15573, EC 2.4.1.43)
- H2O + [(1->4)-alpha-D-galacturonosyl methyl ester](n) <=> H+ + Methanol + Pectate (rxn49475)
Consumed in:
- H2O + Pectate <=> D-Galacturonate (rxn15598, EC 3.2.1.15, 3.2.1.67)
- H2O + Pectate <=> galacturonate (rxn15599, EC 3.2.1.15)
- H2O + 2 Pectate <=> (GalA)2 (rxn39667)
- H2O + 2 Pectate <=> (4dGlc)1(GalA)1 (rxn39668)
- H2O + Pectate <=> Digalacturonate + [(1->4)-alpha-D-galacturonosyl](n-2) (rxn54054)
- Pectate <=> 4-(4-Deoxy-alpha-D-gluc-4-enuronosyl)-D-galacturonate + [(1->4)-alpha-D-galacturonosyl](n-2) (rxn54220)